SEMA4D (sema domain, immunoglobulin domain (Ig), transmembrane domain (TM) and short cytoplasmic domain, (semaphorin) 4D)
Signalling relations curated in SPIKE. Organism: Homo sapiens.

Upstream: MYC inhibits (-) SEMA4D by transcription regulation. MYC putative target genes [Zeller 2006, PMID 17093053]